MNXR206825: reaction in the MetaNetX namespace

Reaction: adenosine 3',5'-bisphosphate (MNXM1103458) + keratan sulfate II biosynthesis, precursor 6 (MNXM1560654) + H(+) (MNXM1) = 3'-phosphoadenylyl sulfate (MNXM1104555) + keratan sulfate II biosynthesis, precursor 5 (MNXM1560653)
Mass and charge balanced.
Compounds:
- adenosine 3',5'-bisphosphate (MNXM1103458; chebi:58343), C10H11N5O10P2, charge -4, SMILES NC1=NC=NC2=C1N=CN2[C@@H]1O[C@H](COP(=O)([O-])[O-])[C@@H](OP(=O)([O-])[O-])[C@H]1O
- keratan sulfate II biosynthesis, precursor 6 (MNXM1560654; vmhM:ksii_core4_pre6), C66H102N7O49S, charge -7, SMILES CC([O-])=NC1C(O)C[C@@](O[C@@H]2[C@H](O)[C@@H](O)[C@@H](O[C@@H]3[C@@H](O)[C@H](N=C(C)[O-])[C@H](O[C@@H]4[C@@H](O)[C@H](N=C(C)[O-])[C@H](O[C@@H]5[C@H](O)[C@@H](N=C(C)[O-])C(OC[C@H](N)C(=O)[O-])O[C@@H]5CO)O[C@H]4CO)O[C@H]3CO)O[C@@H]2CO)(C(=O)O)OC1C(O[C@@H]1O[C@@H](CO)[C@H](O[C@H]2O[C@H](CO)[C@H](O[C@@H]3O[C@@H](CO)[C@H](OS(=O)(=O)O)[C@@H](O)[C@@H]3N=C(C)[O-])[C@H](O)[C@H]2O)[C@@H](O)[C@@H]1N=C(C)[O-])C(O)CO
- H(+) (MNXM1; mnx:PROTON), H, charge 1, SMILES [H+]
- 3'-phosphoadenylyl sulfate (MNXM1104555; chebi:58339), C10H11N5O13P2S, charge -4, SMILES NC1=NC=NC2=C1N=CN2[C@@H]1O[C@H](COP(=O)([O-])OS(=O)(=O)[O-])[C@@H](OP(=O)([O-])[O-])[C@H]1O
- keratan sulfate II biosynthesis, precursor 5 (MNXM1560653; vmhM:ksii_core4_pre5), C66H103N7O46, charge -6, SMILES CC([O-])=NC1C(O)C[C@@](O[C@@H]2[C@H](O)[C@@H](O)[C@@H](O[C@@H]3[C@@H](O)[C@H](N=C(C)[O-])[C@H](O[C@@H]4[C@@H](O)[C@H](N=C(C)[O-])[C@H](O[C@@H]5[C@H](O)[C@@H](N=C(C)[O-])C(OC[C@H](N)C(=O)O)O[C@@H]5CO)O[C@H]4CO)O[C@H]3CO)O[C@@H]2CO)(C(=O)O)OC1C(O[C@@H]1O[C@@H](CO)[C@H](O[C@H]2O[C@H](CO)[C@H](O[C@@H]3O[C@@H](CO)[C@H](O)[C@@H](O)[C@@H]3N=C(C)[O-])[C@H](O)[C@H]2O)[C@@H](O)[C@@H]1N=C(C)[O-])C(O)CO

The same reaction in each source database:
- VMH S6T16g: keratan sulfate II biosynthesis, precursor 5 + Phosphoadenosine phosphosulfate => h + keratan sulfate II biosynthesis, precursor 6 + adenosine 3,5-bismonophosphate(4-)
